A KEGG ortholog group

## Pathways
  DNA replication (map03030)

## Functional classification
  KEGG Orthology (KO) > Brite Hierarchies > Protein families: genetic information processing > DNA replication proteins
  DNA replication proteins > Prokaryotic type > DNA Replication Elongation Factors > Elongation factors (archaeal) > RFC (replication factor C)

This ortholog is replication factor C small subunit.
KEGG ortholog K04801
Symbol: rfcS

## Cross-references
  COG: COG0470

## References
  Cann IK et al. Biochemical analysis of replication factor C from the hyperthermophilic archaeon Pyrococcus furiosus. J Bacteriol 183:2614-23 (2001) doi:10.1128/JB.183.8.2614-2623.2001
